Transfer of a N-acetyllactosaminide alpha-2,3-sialyl group: reactions of human microbiome metabolites

Source: MiMeDB, the Microbial Metabolites Database

Reactions (main precursor => main product):
CMP-N-acetyl-beta-neuraminate => CMP; enzyme: N-acetyllactosaminide alpha-2,3-sialyltransferase; found in 4 microbes, among them Neisseria gonorrhoeae, Neisseria meningitidis, Haemophilus influenzae; source RHEA